A KEGG ortholog group

Name of this ortholog: GARP family transcription factor, NIGT1 subfamily
KEGG ortholog K28176
Symbol: NIGT1, HHO

## Genes in model organisms
- Arabidopsis thaliana (thale cress): HRS1, AT1G25550, AT1G49560, AT1G68670, AT2G03500, AT3G25790, AT4G37180
- Oryza sativa japonica (Japanese rice): 4326224, NIGT1, 4334216, 4342269, 4352661
